MPZL3 (Homo sapiens): relations recorded in Comparative Toxicogenomics Database
This database curates links between chemicals and genes. Its gene-to-gene pairs are inferred by rule, often only because both genes are linked to the same chemical, so the cited papers may not show a direct effect.

MPZL3 has its expression controlled by NOG [PMID 27188386].
MPZL3 is affected by 2,3,7,8-tetrachlorodibenzodioxine [PMID 23152189]; N(alpha)-methyl-L-tryptophan [PMID 31054353]; aflatoxin B1 [PMID 27153756]; benzo[a]pyrene [PMID 26238291]; bis(2-ethylhexyl) phthalate [PMID 31163220]; cisplatin [PMID 27392435, 27594783]; copper(II) sulfate [PMID 19549813]; dorsomorphin [PMID 27188386]; ethylparaben [PMID 37690743]; fonofos [PMID 22847954]; formaldehyde [PMID 20655997]; hydroquinone [PMID 31256213]; leflunomide [PMID 28988120]; methyl methanesulfonate [PMID 23649840]; paracetamol [PMID 29067470]; parathion [PMID 22847954]; phenylmercury acetate [PMID 26272509, 27188386]; protein kinase inhibitor [PMID 28003376]; rotenone [PMID 29955902]; silicon dioxide [PMID 25895662]; sulforaphane [PMID 26833863]; terbufos [PMID 22847954]; urethane [PMID 28818685]; valproic acid [PMID 26272509, 27188386].